Curated chemical-gene interactions, Comparative Toxicogenomics Database
Organism: Homo sapiens

Interactions in context:
- the compound inhibits the reaction [APAF1 protein mutant form results in increased expression of ABCC4 mRNA] (PMID 39172838)
- the compound inhibits the reaction [APAF1 protein mutant form results in increased expression of AHRR mRNA] (PMID 39172838)
- the compound inhibits the reaction [MAPT protein mutant form results in increased expression of AHRR mRNA] (PMID 39172838)
- the compound inhibits the reaction [APP protein mutant form results in increased expression of ALDH3A1 mRNA] (PMID 39172838)
- the compound inhibits the reaction [MAPT protein mutant form results in increased expression of ALDH3A1 mRNA] (PMID 39172838)
- the compound inhibits the reaction [APP protein mutant form results in decreased expression of ANGPTL4 mRNA] (PMID 39172838)
- the compound inhibits the reaction [APP protein mutant form results in decreased expression of ANKRD37 mRNA] (PMID 39172838)
- the compound inhibits the reaction [APAF1 protein mutant form results in increased expression of CES2A mRNA] (PMID 39172838)
- the compound inhibits the reaction [APAF1 protein mutant form results in increased expression of CYP1A1 mRNA] (PMID 39172838)
- the compound inhibits the reaction [APAF1 protein mutant form results in increased expression of CYP1B1 mRNA] (PMID 39172838)
- the compound inhibits the reaction [APAF1 protein mutant form results in increased expression of CYP2F2 mRNA] (PMID 39172838)
- the compound inhibits the reaction [APAF1 protein mutant form results in increased expression of CYP2S1 mRNA] (PMID 39172838)
- the compound inhibits the reaction [APAF1 protein mutant form results in increased expression of CYP3A11 mRNA] (PMID 39172838)
- the compound inhibits the reaction [APAF1 protein mutant form results in increased expression of CYP51 mRNA] (PMID 39172838)
- the compound inhibits the reaction [APAF1 protein mutant form results in increased expression of ERO1L mRNA] (PMID 39172838)
- the compound inhibits the reaction [APAF1 protein mutant form results in increased expression of NQO1 mRNA] (PMID 39172838)
- the compound inhibits the reaction [APAF1 protein mutant form results in increased expression of UGT1A6A mRNA] (PMID 39172838)
- the compound inhibits the reaction [APAF1 protein mutant form results in increased expression of VAV3 mRNA] (PMID 39172838)
- the compound inhibits the reaction [MAPT protein mutant form results in increased expression of APAF1 mRNA] (PMID 39172838)
- the compound affects the reaction [APP protein mutant form affects the expression of BACE1 protein] (PMID 39172838)
- the compound inhibits the reaction [APP protein mutant form results in decreased abundance of Adenine] (PMID 39172838)
- the compound inhibits the reaction [APP protein mutant form results in decreased abundance of alpha-glycerophosphoric acid] (PMID 39172838)
- the compound inhibits the reaction [APP protein mutant form results in decreased abundance of Arginine] (PMID 39172838)
- the compound inhibits the reaction [APP protein mutant form results in decreased abundance of Citric Acid] (PMID 39172838)
- the compound inhibits the reaction [APP protein mutant form results in decreased abundance of Cysteine] (PMID 39172838)
- the compound inhibits the reaction [APP protein mutant form results in decreased abundance of fructose-1,6-diphosphate] (PMID 39172838)
- the compound inhibits the reaction [APP protein mutant form results in decreased abundance of fructose-6-phosphate] (PMID 39172838)
- the compound inhibits the reaction [APP protein mutant form results in decreased abundance of Glucose-6-Phosphate] (PMID 39172838)
- the compound inhibits the reaction [APP protein mutant form results in decreased abundance of Glutamine] (PMID 39172838)
- the compound inhibits the reaction [APP protein mutant form results in decreased abundance of Glyceraldehyde 3-Phosphate] (PMID 39172838)
- the compound inhibits the reaction [APP protein mutant form results in decreased abundance of Histidine] (PMID 39172838)
- the compound inhibits the reaction [APP protein mutant form results in decreased abundance of Isoleucine] (PMID 39172838)
- the compound inhibits the reaction [APP protein mutant form results in decreased abundance of Ketoglutaric Acids] (PMID 39172838)
- the compound inhibits the reaction [APP protein mutant form results in decreased abundance of Lactic Acid] (PMID 39172838)
- the compound inhibits the reaction [APP protein mutant form results in decreased abundance of Lysine] (PMID 39172838)
- the compound inhibits the reaction [APP protein mutant form results in decreased abundance of malic acid] (PMID 39172838)
- the compound inhibits the reaction [APP protein mutant form results in decreased abundance of methionine sulfoxide] (PMID 39172838)
- the compound inhibits the reaction [APP protein mutant form results in decreased abundance of Oxaloacetic Acid] (PMID 39172838)
- the compound inhibits the reaction [APP protein mutant form results in decreased abundance of Succinic Acid] (PMID 39172838)
- the compound inhibits the reaction [APP protein mutant form results in decreased abundance of Tryptophan] (PMID 39172838)
- the compound inhibits the reaction [APP protein mutant form results in decreased abundance of Tyrosine] (PMID 39172838)
- the compound inhibits the reaction [APP protein mutant form results in decreased abundance of Uracil] (PMID 39172838)
- the compound inhibits the reaction [APP protein mutant form results in decreased expression of ARNT mRNA] (PMID 39172838)
- the compound inhibits the reaction [APP protein mutant form results in decreased expression of ATR mRNA] (PMID 39172838)
- the compound inhibits the reaction [APP protein mutant form results in decreased expression of BHLHE40 mRNA] (PMID 39172838)
- the compound inhibits the reaction [APP protein mutant form results in decreased expression of BLM mRNA] (PMID 39172838)
- the compound inhibits the reaction [APP protein mutant form results in decreased expression of BNIP3L mRNA] (PMID 39172838)
- the compound inhibits the reaction [APP protein mutant form results in decreased expression of BNIP3 mRNA] (PMID 39172838)
- the compound inhibits the reaction [APP protein mutant form results in decreased expression of DDIT4 mRNA] (PMID 39172838)
- the compound inhibits the reaction [APP protein mutant form results in decreased expression of NAMPT mRNA] (PMID 39172838)
- the compound inhibits the reaction [APP protein mutant form results in decreased expression of NFKB1 mRNA] (PMID 39172838)
- the compound inhibits the reaction [APP protein mutant form results in decreased expression of PFKFB3 mRNA] (PMID 39172838)
- the compound inhibits the reaction [APP protein mutant form results in decreased expression of PFKP mRNA] (PMID 39172838)
- the compound inhibits the reaction [APP protein mutant form results in decreased expression of PGAM1 mRNA] (PMID 39172838)
- the compound inhibits the reaction [APP protein mutant form results in decreased expression of SLC2A1 mRNA] (PMID 39172838)
- the compound inhibits the reaction [APP protein mutant form results in decreased expression of USF2 mRNA] (PMID 39172838)
- the compound inhibits the reaction [APP protein mutant form results in decreased expression of VDAC1 mRNA] (PMID 39172838)
- the compound inhibits the reaction [APP protein mutant form results in increased abundance of Adenosine Diphosphate] (PMID 39172838)
- the compound inhibits the reaction [APP protein mutant form results in increased abundance of Glucose] (PMID 39172838)
- the compound inhibits the reaction [APP protein mutant form results in increased abundance of Inosine Monophosphate] (PMID 39172838)
- the compound inhibits the reaction [APP protein mutant form results in increased abundance of Kynurenine] (PMID 39172838)
- the compound inhibits the reaction [APP protein mutant form results in increased abundance of propionylcarnitine] (PMID 39172838)
- the compound inhibits the reaction [APP protein mutant form results in increased abundance of Valine] (PMID 39172838)
- the compound inhibits the reaction [APP protein mutant form results in increased expression of CES2A mRNA] (PMID 39172838)
- the compound inhibits the reaction [APP protein mutant form results in increased expression of LHB mRNA] (PMID 39172838)
- the compound inhibits the reaction [APP protein mutant form results in increased expression of SERPINB2 mRNA] (PMID 39172838)
- the compound inhibits the reaction [APP protein mutant form results in increased expression of SIM1 mRNA] (PMID 39172838)
- the compound inhibits the reaction [MAPT protein mutant form results in increased expression of CES2A mRNA] (PMID 39172838)
- the compound inhibits the reaction [MAPT protein mutant form results in increased expression of CYP17A1 mRNA] (PMID 39172838)
- the compound inhibits the reaction [MAPT protein mutant form results in increased expression of CYP1A1 mRNA] (PMID 39172838)
- the compound inhibits the reaction [MAPT protein mutant form results in increased expression of CYP1A2 mRNA] (PMID 39172838)
- the compound inhibits the reaction [MAPT protein mutant form results in increased expression of CYP1B1 mRNA] (PMID 39172838)
- the compound inhibits the reaction [MAPT protein mutant form results in increased expression of CYP2F2 mRNA] (PMID 39172838)
- the compound inhibits the reaction [MAPT protein mutant form results in increased expression of CYP2S1 mRNA] (PMID 39172838)
- the compound inhibits the reaction [MAPT protein mutant form results in increased expression of CYP3A11 mRNA] (PMID 39172838)
- the compound inhibits the reaction [MAPT protein mutant form results in increased expression of CYP51 mRNA] (PMID 39172838)
- the compound inhibits the reaction [MAPT protein mutant form results in increased expression of E2F2 mRNA] (PMID 39172838)
- the compound inhibits the reaction [MAPT protein mutant form results in decreased expression of EIF4EBP1 mRNA] (PMID 39172838)
- the compound inhibits the reaction [MAPT protein mutant form results in decreased expression of ENO1 mRNA] (PMID 39172838)
- the compound inhibits the reaction [MAPT protein mutant form results in increased expression of ERO1L mRNA] (PMID 39172838)
- the compound inhibits the reaction [MAPT protein mutant form results in decreased expression of GAPDH mRNA] (PMID 39172838)
- the compound inhibits the reaction [MAPT protein mutant form results in decreased expression of GPI1 mRNA] (PMID 39172838)
- the compound inhibits the reaction [MAPT protein mutant form results in increased expression of GSTA1 mRNA] (PMID 39172838)
- the compound inhibits the reaction [MAPT protein mutant form results in decreased expression of GUSB mRNA] (PMID 39172838)
- the compound inhibits the reaction [MAPT protein mutant form results in decreased expression of GYS1 mRNA] (PMID 39172838)
- the compound inhibits the reaction [MAPT protein mutant form results in decreased expression of HK2 mRNA] (PMID 39172838)
- the compound inhibits the reaction [MAPT protein mutant form results in decreased expression of HMOX1 mRNA] (PMID 39172838)
- the compound inhibits the reaction [MAPT protein mutant form results in decreased expression of HNF4A mRNA] (PMID 39172838)
- the compound inhibits the reaction [MAPT protein mutant form results in decreased expression of HSP90AB1 mRNA] (PMID 39172838)
- the compound inhibits the reaction [MAPT protein mutant form results in decreased expression of IER3 mRNA] (PMID 39172838)
- the compound inhibits the reaction [MAPT protein mutant form results in decreased expression of IGFBP3 mRNA] (PMID 39172838)
- the compound inhibits the reaction [MAPT protein mutant form results in increased expression of IL6 mRNA] (PMID 39172838)
- the compound inhibits the reaction [MAPT protein mutant form results in decreased expression of LDHA mRNA] (PMID 39172838)
- the compound inhibits the reaction [MAPT protein mutant form results in increased expression of LHB mRNA] (PMID 39172838)
- the compound affects the reaction [MAPT protein mutant form affects the abundance of Inosine Monophosphate] (PMID 39172838)
- the compound inhibits the reaction [[amyloid beta-protein (1-42) binds to MAPT protein] which results in decreased abundance of Tryptophan] (PMID 39172838)
- the compound inhibits the reaction [[amyloid beta-protein (1-42) binds to MAPT protein] which results in increased abundance of Kynurenine] (PMID 39172838)
- the compound inhibits the reaction [MAPT protein mutant form results in decreased abundance of Adenosine Triphosphate] (PMID 39172838)
- the compound inhibits the reaction [MAPT protein mutant form results in decreased abundance of alpha-glycerophosphoric acid] (PMID 39172838)
- the compound inhibits the reaction [MAPT protein mutant form results in decreased abundance of Arginine] (PMID 39172838)
- the compound inhibits the reaction [MAPT protein mutant form results in decreased abundance of Aspartic Acid] (PMID 39172838)
- the compound inhibits the reaction [MAPT protein mutant form results in decreased abundance of Citric Acid] (PMID 39172838)
- the compound inhibits the reaction [MAPT protein mutant form results in decreased abundance of Cysteine] (PMID 39172838)
- the compound inhibits the reaction [MAPT protein mutant form results in decreased abundance of fructose-1,6-diphosphate] (PMID 39172838)
- the compound inhibits the reaction [MAPT protein mutant form results in decreased abundance of fumaric acid] (PMID 39172838)
- the compound inhibits the reaction [MAPT protein mutant form results in decreased abundance of Glucose-6-Phosphate] (PMID 39172838)
- the compound inhibits the reaction [MAPT protein mutant form results in decreased abundance of Glyceraldehyde 3-Phosphate] (PMID 39172838)
- the compound inhibits the reaction [MAPT protein mutant form results in decreased abundance of Ketoglutaric Acids] (PMID 39172838)
- the compound inhibits the reaction [MAPT protein mutant form results in decreased abundance of Lactic Acid] (PMID 39172838)
- the compound inhibits the reaction [MAPT protein mutant form results in decreased abundance of Lysine] (PMID 39172838)
- the compound inhibits the reaction [MAPT protein mutant form results in decreased abundance of malic acid] (PMID 39172838)
- the compound inhibits the reaction [MAPT protein mutant form results in decreased abundance of Phenylalanine] (PMID 39172838)
- the compound inhibits the reaction [MAPT protein mutant form results in decreased abundance of Phosphocreatine] (PMID 39172838)
- the compound inhibits the reaction [MAPT protein mutant form results in decreased abundance of Phosphoserine] (PMID 39172838)
- the compound inhibits the reaction [MAPT protein mutant form results in decreased abundance of propionylcarnitine] (PMID 39172838)
- the compound inhibits the reaction [MAPT protein mutant form results in decreased abundance of Succinic Acid] (PMID 39172838)
- the compound inhibits the reaction [MAPT protein mutant form results in decreased abundance of Xanthine] (PMID 39172838)
- the compound inhibits the reaction [MAPT protein mutant form results in decreased expression of NAMPT mRNA] (PMID 39172838)
- the compound inhibits the reaction [MAPT protein mutant form results in decreased expression of NCOA1 mRNA] (PMID 39172838)
- the compound inhibits the reaction [MAPT protein mutant form results in decreased expression of NDRG1 mRNA] (PMID 39172838)
- the compound inhibits the reaction [MAPT protein mutant form results in decreased expression of NOS3 mRNA] (PMID 39172838)
- the compound inhibits the reaction [MAPT protein mutant form results in decreased expression of PDK1 mRNA] (PMID 39172838)
- the compound inhibits the reaction [MAPT protein mutant form results in decreased expression of PER1 mRNA] (PMID 39172838)
- the compound inhibits the reaction [MAPT protein mutant form results in decreased expression of PFKFB3 mRNA] (PMID 39172838)
- the compound inhibits the reaction [MAPT protein mutant form results in decreased expression of PFKFB4 mRNA] (PMID 39172838)
- the compound inhibits the reaction [MAPT protein mutant form results in decreased expression of PFKL mRNA] (PMID 39172838)
- the compound inhibits the reaction [MAPT protein mutant form results in decreased expression of PGAM1 mRNA] (PMID 39172838)
- the compound inhibits the reaction [MAPT protein mutant form results in decreased expression of PGF mRNA] (PMID 39172838)
- the compound inhibits the reaction [MAPT protein mutant form results in decreased expression of PGK1 mRNA] (PMID 39172838)
- the compound inhibits the reaction [MAPT protein mutant form results in decreased expression of PIM1 mRNA] (PMID 39172838)
- the compound inhibits the reaction [MAPT protein mutant form results in decreased expression of PKM mRNA] (PMID 39172838)
- the compound inhibits the reaction [MAPT protein mutant form results in decreased expression of SLC16A3 mRNA] (PMID 39172838)
- the compound inhibits the reaction [MAPT protein mutant form results in decreased expression of SLC2A1 mRNA] (PMID 39172838)
- the compound inhibits the reaction [MAPT protein mutant form results in decreased expression of SLC2A3 mRNA] (PMID 39172838)
- the compound inhibits the reaction [MAPT protein mutant form results in decreased expression of TFRC mRNA] (PMID 39172838)
- the compound inhibits the reaction [MAPT protein mutant form results in decreased expression of TPI1 mRNA] (PMID 39172838)
- the compound inhibits the reaction [MAPT protein mutant form results in decreased expression of VDAC1 mRNA] (PMID 39172838)
- the compound inhibits the reaction [MAPT protein mutant form results in decreased expression of VEGFA mRNA] (PMID 39172838)
- the compound inhibits the reaction [MAPT protein mutant form results in increased abundance of Adenosine Diphosphate] (PMID 39172838)
- the compound inhibits the reaction [MAPT protein mutant form results in increased abundance of Glucose] (PMID 39172838)
- the compound inhibits the reaction [MAPT protein mutant form results in increased abundance of Isoleucine] (PMID 39172838)
- the compound inhibits the reaction [MAPT protein mutant form results in increased abundance of Kynurenine] (PMID 39172838)
- the compound inhibits the reaction [MAPT protein mutant form results in increased abundance of threonic acid] (PMID 39172838)
- the compound inhibits the reaction [MAPT protein mutant form results in increased abundance of Valine] (PMID 39172838)
- the compound inhibits the reaction [MAPT protein mutant form results in increased expression of NQO1 mRNA] (PMID 39172838)
- the compound inhibits the reaction [MAPT protein mutant form results in increased expression of PTGS2 mRNA] (PMID 39172838)
- the compound inhibits the reaction [MAPT protein mutant form results in increased expression of SIM1 mRNA] (PMID 39172838)
- the compound inhibits the reaction [MAPT protein mutant form results in increased expression of UGT1A6A mRNA] (PMID 39172838)
- the compound inhibits the reaction [MAPT protein mutant form results in increased expression of VAV3 mRNA] (PMID 39172838)

Effects on cell and tissue processes:
- the compound affects the reaction [APP protein mutant form affects amyloid-beta clearance], in Hippocampus (PMID 39172838)
- the compound affects the reaction [APP protein mutant form affects amyloid-beta clearance], in Cerebral Cortex (PMID 39172838)
- the compound inhibits the reaction [[APP protein mutant form affects kynurenine metabolic process] which results in increased abundance of Kynurenine], in Hippocampus (PMID 39172838)
- the compound inhibits the reaction [[APP protein mutant form affects lactate metabolic process] which results in decreased abundance of Lactic Acid], in Hippocampus (PMID 39172838)
- AR C155858 inhibits the reaction [the compound inhibits the reaction [APP protein mutant form results in decreased long-term synaptic potentiation]], in Hippocampus (PMID 39172838)
- AR C155858 inhibits the reaction [the compound inhibits the reaction [MAPT protein mutant form results in decreased long-term synaptic potentiation]], in CA1 Region, Hippocampal (PMID 39172838)
- the compound inhibits the reaction [APP protein mutant form results in decreased long-term synaptic potentiation], in Hippocampus (PMID 39172838)
- the compound inhibits the reaction [MAPT protein mutant form results in decreased long-term synaptic potentiation], in CA1 Region, Hippocampal (PMID 39172838)
- the compound inhibits the reaction [MAPT protein mutant form affects memory] (PMID 39172838)

Compound: PF-06840003 (MeSH C000625742)
